SnoN degradation signaling ( TGF-beta_super_family_signaling_pathway(canonical) )

Organism: Homo sapiens
Source: INOH (Pathway Commons 12) MI0031903

References, PMID: 11389444

Steps in order:

Step 1. Binding
Smad2 + smurf2 + SnoN => smad2:smurf2:SnoN
Takes place in: cell
Where:
  Smad2: any of SMAD2
  SnoN: any of SKIL
  smad2:smurf2:SnoN = complex of SnoN, Smad2, smurf2
References, PMID: 11389444
Followed by: step 2

Step 2. Ubiquitination reaction
SnoN => SnoN_ub {ubiquitinated}
Takes place in: cell
Enzyme or catalyst: smurf2
Where:
  SnoN_ub: any of SKIL
References, PMID: 11389444
Followed by: step 3

Step 3. Proteasome degradation
SnoN_ub {ubiquitinated} => (degraded)
Takes place in: cell
Enzyme or catalyst: 26S proteasome [extrinsic component of cytoplasmic side of plasma membrane]
Where:
  26S proteasome: any of PSMC3, PSMA5, PSMD9, PSMD12, PSMD11, PSMB8, PSMD1, PSMD10, PSMA6, PSMD5, PSMA4, PSMA3, PSMA2, PSMA1, PSMB10, PSMB1, PSMB9, PSMC1, PSMC2, PSMD4, PSMC5, PSMB2, PSMB3, PSMD13, PSMD3, PSMD7, PSMD2, PSMB7, PSMC4, PSMB5, PSMB6, PSMB4, PSMA7, PSMD6, PSMD8
References, PMID: 11389444

Participating genes (38): PSMA1, PSMA2, PSMA3, PSMA4, PSMA5, PSMA6, PSMA7, PSMB1, PSMB10, PSMB2, PSMB3, PSMB4, PSMB5, PSMB6, PSMB7, PSMB8, PSMB9, PSMC1, PSMC2, PSMC3, PSMC4, PSMC5, PSMD1, PSMD10, PSMD11, PSMD12, PSMD13, PSMD2, PSMD3, PSMD4, PSMD5, PSMD6, PSMD7, PSMD8, PSMD9, SKIL, SMAD2, SMURF2